MNXR161473: Phospholipid: diacylglycerol acyltransferase (16:1(9Z)/16:0/20:5(5Z,8Z,11Z,14Z,17Z))

Reaction: 1,2-Diacyl-sn-glycerol(16:1(9Z)/16:0) + Phosphatidylcholine(20:5(5Z,8Z,11Z,14Z,17Z)/20:5(5Z,8Z,11Z,14Z,17Z)) = 1-20:5(5Z,8Z,11Z,14Z,17Z)-2-lysophosphatidylcholine + Triacylglycerol (16:1(9Z)/16:0/20:5(5Z,8Z,11Z,14Z,17Z))
Not balanced or not checked.
Compounds:
- 1,2-Diacyl-sn-glycerol(16:1(9Z)/16:0) (MNXM1091520; biggM:12dgr1619Z160)
- Phosphatidylcholine(20:5(5Z,8Z,11Z,14Z,17Z)/20:5(5Z,8Z,11Z,14Z,17Z)) (MNXM1093792; biggM:pc205n3)
- 1-20:5(5Z,8Z,11Z,14Z,17Z)-2-lysophosphatidylcholine (MNXM1091654; biggM:1agpc205)
- Triacylglycerol (16:1(9Z)/16:0/20:5(5Z,8Z,11Z,14Z,17Z)) (MNXM1094193; biggM:tag1619Z160205n3)

The same reaction in each source database:
- BiGG PLDAGAT_HDE_PALM_EPA_PC_6_c (Phospholipid: diacylglycerol acyltransferase (16:1(9Z)/16:0/20:5(5Z,8Z,11Z,14Z,17Z))): 1-20:5(5Z,8Z,11Z,14Z,17Z)-2-lysophosphatidylcholine + Triacylglycerol (16:1(9Z)/16:0/20:5(5Z,8Z,11Z,14Z,17Z)) = 1,2-Diacyl-sn-glycerol(16:1(9Z)/16:0) + Phosphatidylcholine(20:5(5Z,8Z,11Z,14Z,17Z)/20:5(5Z,8Z,11Z,14Z,17Z))
